NDUFA5 (Homo sapiens): relations recorded in Recon X
The pairs below are inferred automatically from reactions and complexes. Any citations are for those, not for the pair itself.

NDUFA5 catalyses a step that follows the step catalysed by ABAT [PMID 2925663, 7721088, 8155713, 8269919, 8786138, 9417993 and 1 more]; ALDH1B1 [PMID 7180843, 10453733, 11047755, 19185523, 19185524]; ALDH2 [PMID 7180843, 10453733, 11047755, 19185523, 19185524]; ALDH3A2 [PMID 7180843, 10453733, 11047755, 19185523, 19185524]; ALDH7A1 [PMID 7180843, 10453733, 11047755, 19185523, 19185524]; ALDH9A1 [PMID 7180843, 10453733, 11047755, 19185523, 19185524]; CFAP410 [PMID 340460, 2115809, 2923620, 3338458, 7180843, 8401296 and 8 more]; COQ3 [PMID 1965190, 7180843, 7380842, 10777520, 11051212, 19185523 and 1 more]; ENTPD1 [PMID 3081514, 7180843, 19185523, 19185524]; ENTPD3 [PMID 3081514, 7180843, 19185523, 19185524]; ENTPD8 [PMID 3081514, 7180843, 19185523, 19185524]; LEFTY1 [PMID 3597357, 7180843, 9214289, 19185523, 19185524]; MARK1 [PMID 340460, 2115809, 2923620, 3338458, 7180843, 8401296 and 8 more]; PFKL [PMID 340460, 2115809, 2923620, 3338458, 7180843, 8401296 and 8 more]; PFKM [PMID 340460, 2115809, 2923620, 3338458, 7180843, 8401296 and 8 more]; PFKP [PMID 340460, 2115809, 2923620, 3338458, 7180843, 8401296 and 8 more]; PYCR1 [PMID 3597357, 7180843, 9214289, 19185523, 19185524]; PYCR2 [PMID 3597357, 7180843, 9214289, 19185523, 19185524]; PYCR3 [PMID 3597357, 7180843, 9214289, 19185523, 19185524]; VNN1 [PMID 7180843, 10453733, 11047755, 19185523, 19185524]; VNN2 [PMID 7180843, 10453733, 11047755, 19185523, 19185524]; VNN3P [PMID 7180843, 10453733, 11047755, 19185523, 19185524].
NDUFA5 catalyses a step that precedes the step catalysed by ABAT [PMID 2925663, 7721088, 8155713, 8269919, 8786138, 9417993 and 1 more]; ALDH1B1 [PMID 7180843, 10453733, 11047755, 19185523, 19185524]; ALDH2 [PMID 7180843, 10453733, 11047755, 19185523, 19185524]; ALDH3A2 [PMID 7180843, 10453733, 11047755, 19185523, 19185524]; ALDH7A1 [PMID 7180843, 10453733, 11047755, 19185523, 19185524]; ALDH9A1 [PMID 7180843, 10453733, 11047755, 19185523, 19185524]; CFAP410 [PMID 340460, 2115809, 2923620, 3338458, 7180843, 8401296 and 8 more]; ENTPD1 [PMID 3081514, 7180843, 19185523, 19185524]; ENTPD3 [PMID 3081514, 7180843, 19185523, 19185524]; ENTPD8 [PMID 3081514, 7180843, 19185523, 19185524]; LEFTY1 [PMID 3597357, 7180843, 9214289, 19185523, 19185524]; MARK1 [PMID 340460, 2115809, 2923620, 3338458, 7180843, 8401296 and 8 more]; PFKL [PMID 340460, 2115809, 2923620, 3338458, 7180843, 8401296 and 8 more]; PFKM [PMID 340460, 2115809, 2923620, 3338458, 7180843, 8401296 and 8 more]; PFKP [PMID 340460, 2115809, 2923620, 3338458, 7180843, 8401296 and 8 more]; PYCR1 [PMID 3597357, 7180843, 9214289, 19185523, 19185524]; PYCR2 [PMID 3597357, 7180843, 9214289, 19185523, 19185524]; PYCR3 [PMID 3597357, 7180843, 9214289, 19185523, 19185524]; VNN1 [PMID 7180843, 10453733, 11047755, 19185523, 19185524]; VNN2 [PMID 7180843, 10453733, 11047755, 19185523, 19185524]; VNN3P [PMID 7180843, 10453733, 11047755, 19185523, 19185524].
NDUFA5 controls consumption of 4-Aminobutanoate [PMID 2925663, 8155713, 8269919, 8786138, 9417993]; 4-ammoniobutanal [PMID 2925663, 8155713, 8269919, 8786138, 9417993]; coenzyme Q10 [PMID 7180843, 9878551, 11695836, 12231006, 12837546, 14741580 and 5 more].
NDUFA5 controls production of 4-Aminobutanoate [PMID 2925663, 8155713, 8269919, 8786138, 9417993]; 4-ammoniobutanal [PMID 2925663, 8155713, 8269919, 8786138, 9417993]; ubiquinol-10 [PMID 7180843, 19185523, 19185524].
NDUFA5 is in a complex with NDUFA1 [PMID 12611891, 14681455, 16756485, 16828051, 24344204, 30030361]; NDUFA10 [PMID 12611891, 14681455, 16756485, 16828051, 24344204, 30030361]; NDUFA11 [PMID 12611891, 14681455, 15317750, 16756485, 16828051, 24344204 and 1 more]; NDUFA12 [PMID 12611891, 14681455, 15317750, 16756485, 16828051, 24344204 and 1 more]; NDUFA13 [PMID 12611891, 14681455, 15317750, 16756485, 16828051, 24344204 and 1 more]; NDUFA2 [PMID 12611891, 14681455, 15317750, 16756485, 16828051, 24344204 and 1 more]; NDUFA3 [PMID 12611891, 14681455, 16756485, 16828051, 24344204, 30030361]; NDUFA4 [PMID 12611891]; NDUFA6 [PMID 12611891, 14681455, 16756485, 16828051, 24344204, 30030361]; NDUFA7 [PMID 12611891, 14681455, 15317750, 16756485, 16828051, 24344204 and 1 more]; NDUFA8 [PMID 12611891, 14681455, 16756485, 16828051, 24344204, 30030361]; NDUFA9 [PMID 12611891, 14681455, 16756485, 16828051, 24344204, 30030361]; NDUFAB1 [PMID 12611891, 14681455, 16756485, 16828051, 24344204, 30030361]; NDUFB1 [PMID 12611891, 14681455, 16756485, 16828051, 24344204, 30030361]; NDUFB10 [PMID 12611891, 14681455, 16756485, 16828051, 24344204, 30030361]; NDUFB2 [PMID 12611891, 14681455, 16756485, 16828051, 24344204, 30030361]; NDUFB3 [PMID 12611891, 14681455, 16756485, 16828051, 24344204, 30030361]; NDUFB4 [PMID 12611891, 14681455, 16756485, 16828051, 24344204, 30030361]; NDUFB5 [PMID 12611891, 14681455, 16756485, 16828051, 24344204, 30030361]; NDUFB6 [PMID 12611891, 14681455, 16756485, 16828051, 24344204, 30030361]; NDUFB7 [PMID 12611891, 14681455, 16756485, 16828051, 24344204, 30030361]; NDUFB8 [PMID 12611891, 14681455, 16756485, 16828051, 24344204, 30030361]; NDUFB9 [PMID 12611891, 14681455, 16756485, 16828051, 24344204, 30030361]; NDUFC1 [PMID 12611891, 14681455, 16756485, 16828051, 24344204, 30030361]; NDUFC2 [PMID 12611891, 14681455, 16756485, 16828051, 24344204, 30030361].
NDUFA5 is in a complex with NDUFS1 [PMID 12611891, 14681455, 15317750, 16756485, 16828051, 24344204 and 1 more]; NDUFS2 [PMID 12611891, 14681455, 15317750, 16756485, 16828051, 24344204 and 1 more]; NDUFS3 [PMID 12611891, 14681455, 15317750, 16756485, 16828051, 24344204 and 1 more]; NDUFS4 [PMID 12611891, 14681455, 15317750, 16756485, 16828051, 24344204 and 1 more]; NDUFS5 [PMID 12611891, 14681455, 16756485, 16828051, 24344204, 30030361]; NDUFS6 [PMID 12611891, 14681455, 15317750, 16756485, 16828051, 24344204 and 1 more]; NDUFS7 [PMID 12611891, 14681455, 15317750, 16756485, 16828051, 24344204 and 1 more]; NDUFS8 [PMID 12611891, 14681455, 15317750, 16756485, 16828051, 24344204 and 1 more]; NDUFV1 [PMID 12611891, 14681455, 15317750, 16756485, 16828051, 24344204 and 1 more]; NDUFV2 [PMID 12611891, 14681455, 15317750, 16756485, 16828051, 24344204 and 1 more]; NDUFV3 [PMID 12611891, 14681455, 15317750, 16756485, 16828051, 24344204 and 1 more]; TUSC3.